Indinavir sulfate (USP)
KEGG drug D00897
Also called: Crixivan (TN)

Properties
  Formula: C36H47N5O4. H2SO4
  Exact mass: 711.3302
  Mol weight: 711.87

Efficacy
  Antiviral, HIV protease inhibitor

Diseases
  HIV infection

Targets
  HIV protease

Pathways of the targets
  Viral genome structure (ko03230)
  Viral life cycle - HIV-1 (ko03250)

Metabolism
  Enzyme: CYP3A4

Interactions
  CYP inhibition: CYP3A4

Class
  Antiviral
  DG03107  Anti-HIV agent
  DG01647  HIV protease inhibitor
  Metabolizing enzyme substrate
  DG01633  CYP3A/CYP3A4 substrate
  DG02913  CYP3A4 substrate
  Metabolizing enzyme inhibitor
  DG02852  CYP3A/CYP3A4 inhibitor
  DG01522  CYP3A4 inhibitor

Classification
  Anatomical Therapeutic Chemical (ATC) classification > J ANTIINFECTIVES FOR SYSTEMIC USE > J05 ANTIVIRALS FOR SYSTEMIC USE > J05A DIRECT ACTING ANTIVIRALS > J05AE Protease inhibitors > J05AE02 Indinavir
  Drug groups > Antiviral > DG03107  Anti-HIV agent > DG01647  HIV protease inhibitor > DG00654  Indinavir
  Drug groups > Metabolizing enzyme substrate > DG01633  CYP3A/CYP3A4 substrate > DG02913  CYP3A4 substrate > DG00654  Indinavir
  Drug groups > Metabolizing enzyme inhibitor > DG02852  CYP3A/CYP3A4 inhibitor > DG01522  CYP3A4 inhibitor > DG00654  Indinavir
  Antimicrobials > Antivirals > Polyprotein cleavage inhibitor > HIV protease inhibitor
  New drug approvals in Europe [br08329.html] > European public assessment reports (EPAR) authorised medicine
  Drug metabolizing enzymes and transporters [br08309.html] > Drug metabolizing enzymes

Comment
  Same as: C08089
  ATC code: J05AE02
  Chemical structure group: DG00654

Cross-references
  CAS: 157810-81-6
  PubChem: 7847961
  LigandBox: D00897
  NIKKAJI: J1.130.230K
